TEX46 (Homo sapiens): relations recorded in Comparative Toxicogenomics Database

TEX46 is affected by sodium arsenite [PMID 29301061].